# acetyl-CoA:monoterpenol O-acetyltransferase
KEGG reaction R08530

[Equation]
Acetyl-CoA + (-)-Menthol <=> CoA + (-)-Menthyl acetate

[Compounds]
- CoA (C00010, C21H36N7O16P3S)
- Acetyl-CoA (C00024, C23H38N7O17P3S)
- (-)-Menthol (C00400, C10H20O)
- (-)-Menthyl acetate (C09870, C12H22O2)

[Substrate-product pairs]
- CoA / Acetyl-CoA (RC00004)
- (-)-Menthol / (-)-Menthyl acetate (RC00055)

[Enzymes]
- monoterpenol O-acetyltransferase (EC 2.3.1.69)
